VEGFA-VEGFR2 signaling (part 3 of 3)
Organism: Homo sapiens. WikiPathways WP3888.
Classified as: vascular endothelial growth factor signaling pathway; endothelial cell

- . PMID 21245381
- Luque A et al. (2003) ADAMTS1/METH1 inhibits endothelial cell proliferation by direct binding and sequestration of VEGF165. J Biol Chem. PMID 12716911
- Kaur S et al. (2011) RhoJ/TCL regulates endothelial motility and tube formation and modulates actomyosin contractility and focal adhesion numbers. Arterioscler Thromb Vasc Biol. PMID 21148427
- Ha CH et al. (2008) VEGF stimulates HDAC7 phosphorylation and cytoplasmic accumulation modulating matrix metalloproteinase expression and angiogenesis. Arterioscler Thromb Vasc Biol. PMID 18617643
- Wang Y et al. (2010) Ephrin-B2 controls VEGF-induced angiogenesis and lymphangiogenesis. Nature. PMID 20445537
- Chen XL et al. (2012) VEGF-induced vascular permeability is mediated by FAK. Dev Cell. PMID 22264731
- Guo D et al. (1995) Vascular endothelial cell growth factor promotes tyrosine phosphorylation of mediators of signal transduction that contain SH2 domains. Association with endothelial cell proliferation. J Biol Chem. PMID 7896817
- Oshikawa J et al. (2012) Novel role of p66Shc in ROS-dependent VEGF signaling and angiogenesis in endothelial cells. Am J Physiol Heart Circ Physiol. PMID 22101521
- Eliceiri BP et al. (2002) Src-mediated coupling of focal adhesion kinase to integrin alpha(v)beta5 in vascular endothelial growth factor signaling. J Cell Biol. PMID 11927607
- . PMID 28851877
- Suehiro J et al. (2010) Vascular endothelial growth factor activation of endothelial cells is mediated by early growth response-3. Blood. PMID 19965691
- Jin H et al. . PMID 20826718
- Roux PP et al. (2004) Tumor-promoting phorbol esters and activated Ras inactivate the tuberous sclerosis tumor suppressor complex via p90 ribosomal S6 kinase. Proc Natl Acad Sci U S A. PMID 15342917
- Liu J et al. (1999) Angiogenesis activators and inhibitors differentially regulate caveolin-1 expression and caveolae formation in vascular endothelial cells. Angiogenesis inhibitors block vascular endothelial growth factor-induced down-regulation of caveolin-1. J Biol Chem. PMID 10336480
- Kusuhara S et al. (2012) Arhgef15 promotes retinal angiogenesis by mediating VEGF-induced Cdc42 activation and potentiating RhoJ inactivation in endothelial cells. PLoS One. PMID 23029280
- Levine YC et al. (2007) Agonist-modulated regulation of AMP-activated protein kinase (AMPK) in endothelial cells. Evidence for an AMPK -> Rac1 -> Akt -> endothelial nitric-oxide synthase pathway. J Biol Chem. PMID 17519230
- Liu D et al. (2008) The zinc-finger transcription factor, early growth response 3, mediates VEGF-induced angiogenesis. Oncogene. PMID 18059339
- Fan Y et al. (2012) Stimulus-dependent phosphorylation of profilin-1 in angiogenesis. Nat Cell Biol. PMID 23000962
- Nimlamool W et al. (2015) Connexin43 phosphorylation by PKC and MAPK signals VEGF-mediated gap junction internalization. Mol Biol Cell. PMID 26063728
- Chai J et al. (2004) Serum response factor is a critical requirement for VEGF signaling in endothelial cells and VEGF-induced angiogenesis. FASEB J. PMID 15180964
- Marumo T et al. (1999) Vascular endothelial growth factor activates nuclear factor-kappaB and induces monocyte chemoattractant protein-1 in bovine retinal endothelial cells. Diabetes. PMID 10331420
- Zeng H et al. (2002) KDR stimulates endothelial cell migration through heterotrimeric G protein Gq/11-mediated activation of a small GTPase RhoA. J Biol Chem. PMID 12244099
- Cunningham SA et al. (1997) Interactions of FLT-1 and KDR with phospholipase C gamma: identification of the phosphotyrosine binding sites. Biochem Biophys Res Commun. PMID 9398617
- Webler AC et al. (2008) Epoxyeicosatrienoic acids are part of the VEGF-activated signaling cascade leading to angiogenesis. Am J Physiol Cell Physiol. PMID 18787075
- Kashige N et al. . PMID 10688886
- Sun Z et al. (2012) VEGFR2 induces c-Src signaling and vascular permeability in vivo via the adaptor protein TSAd. J Exp Med. PMID 22689825
- Hesser BA et al. (2004) Down syndrome critical region protein 1 (DSCR1), a novel VEGF target gene that regulates expression of inflammatory markers on activated endothelial cells. Blood. PMID 15016650
- Zaichuk TA et al. (2004) Nuclear factor of activated T cells balances angiogenesis activation and inhibition. J Exp Med. PMID 15184502
- Domigan CK et al. (2015) Autocrine VEGF maintains endothelial survival through regulation of metabolism and autophagy. J Cell Sci. PMID 25956888
- Luo SW et al. (2009) Regulation of heterochromatin remodelling and myogenin expression during muscle differentiation by FAK interaction with MBD2. EMBO J. PMID 19661918
- Zhang L et al. (2015) Vascular endothelial growth factor increases GEnC permeability by affecting the distributions of occludin, ZO-1 and tight juction assembly. Eur Rev Med Pharmacol Sci. PMID 26221892
- Shu X et al. . PMID 12391145
- Ren XR et al. (2001) Regulation of CDC42 GTPase by proline-rich tyrosine kinase 2 interacting with PSGAP, a novel pleckstrin homology and Src homology 3 domain containing rhoGAP protein. J Cell Biol. PMID 11238453
- Harhaj NS et al. (2006) VEGF activation of protein kinase C stimulates occludin phosphorylation and contributes to endothelial permeability. Invest Ophthalmol Vis Sci. PMID 17065532
- Lampugnani MG et al. (2006) Vascular endothelial cadherin controls VEGFR-2 internalization and signaling from intracellular compartments. J Cell Biol. PMID 16893970
- Brugarolas J et al. (2004) Regulation of mTOR function in response to hypoxia by REDD1 and the TSC1/TSC2 tumor suppressor complex. Genes Dev. PMID 15545625
- . PMID 28927665
- Abid MR et al. (2007) NADPH oxidase activity selectively modulates vascular endothelial growth factor signaling pathways. J Biol Chem. PMID 17908694
- Pang X et al. (2010) Methyl 2-cyano-3,11-dioxo-18-olean-1,12-dien-30-oate (CDODA-Me), a derivative of glycyrrhetinic acid, functions as a potent angiogenesis inhibitor. J Pharmacol Exp Ther. PMID 20631299
- Chen SH et al. (2008) Activated STAT3 is a mediator and biomarker of VEGF endothelial activation. Cancer Biol Ther. PMID 18981713
- Maiti D et al. . PMID 18450586
- Armesilla AL et al. (1999) Vascular endothelial growth factor activates nuclear factor of activated T cells in human endothelial cells: a role for tissue factor gene expression. Mol Cell Biol. PMID 10022890
- Issbrücker K et al. (2003) p38 MAP kinase--a molecular switch between VEGF-induced angiogenesis and vascular hyperpermeability. FASEB J. PMID 12490545
- Uhrin P et al. (2013) uPAR: a modulator of VEGF-induced angiogenesis. Cell Adh Migr. PMID 23076213
- Wang S et al. (2015) Regulation of endothelial cell proliferation and vascular assembly through distinct mTORC2 signaling pathways. Mol Cell Biol. PMID 25582201
- Tawa H et al. (2010) Role of afadin in vascular endothelial growth factor- and sphingosine 1-phosphate-induced angiogenesis. Circ Res. PMID 20413783
- Sawano A et al. (1997) The phosphorylated 1169-tyrosine containing region of flt-1 kinase (VEGFR-1) is a major binding site for PLCgamma. Biochem Biophys Res Commun. PMID 9299537
- Abid MR et al. (2004) Vascular endothelial growth factor-mediated induction of manganese superoxide dismutase occurs through redox-dependent regulation of forkhead and IkappaB/NF-kappaB. J Biol Chem. PMID 15308628
- Kroll J et al. (1997) The vascular endothelial growth factor receptor KDR activates multiple signal transduction pathways in porcine aortic endothelial cells. J Biol Chem. PMID 9405464
- García-Cardeña G et al. (1998) Dynamic activation of endothelial nitric oxide synthase by Hsp90. Nature. PMID 9580552
- . PMID 28278510
- Huang Y et al. (2006) The angiogenic function of nucleolin is mediated by vascular endothelial growth factor and nonmuscle myosin. Blood. PMID 16403913
- Koika V et al. (2010) PKG-I inhibition attenuates vascular endothelial growth factor-stimulated angiogenesis. Vascul Pharmacol. PMID 20813203
- Wiesmann C et al. (1997) Crystal structure at 1.7 A resolution of VEGF in complex with domain 2 of the Flt-1 receptor. Cell. PMID 9393862
- Haddad P et al. (2011) Nox2-derived reactive oxygen species contribute to hypercholesterolemia-induced inhibition of neovascularization: effects on endothelial progenitor cells and mature endothelial cells. Atherosclerosis. PMID 21524749
- Abid MR et al. (2004) Vascular endothelial growth factor activates PI3K/Akt/forkhead signaling in endothelial cells. Arterioscler Thromb Vasc Biol. PMID 14656735
- Morbidelli L et al. (1996) Nitric oxide mediates mitogenic effect of VEGF on coronary venular endothelium. Am J Physiol. PMID 8769777
- van Nieuw Amerongen GP et al. (2003) Involvement of RhoA/Rho kinase signaling in VEGF-induced endothelial cell migration and angiogenesis in vitro. Arterioscler Thromb Vasc Biol. PMID 12588761
- Gu Y et al. (2003) Hematopoietic cell regulation by Rac1 and Rac2 guanosine triphosphatases. Science. PMID 14564009
- Feng Z et al. (2005) The coordinate regulation of the p53 and mTOR pathways in cells. Proc Natl Acad Sci U S A. PMID 15928081
- Singh AJ et al. (2007) A critical role for the E3-ligase activity of c-Cbl in VEGFR-2-mediated PLCgamma1 activation and angiogenesis. Proc Natl Acad Sci U S A. PMID 17372230
- Rousseau S et al. . PMID 9393975
- Rusnak F et al. . PMID 11015619
- Lakshmikanthan S et al. (2011) Rap1 promotes VEGFR2 activation and angiogenesis by a mechanism involving integrin αvβ₃. Blood. PMID 21636859
- Lamalice L et al. (2006) Phosphorylation of Tyr1214 within VEGFR-2 triggers the recruitment of Nck and activation of Fyn leading to SAPK2/p38 activation and endothelial cell migration in response to VEGF. J Biol Chem. PMID 16966330
- Wythe JD et al. (2013) ETS factors regulate Vegf-dependent arterial specification. Dev Cell. PMID 23830865
- Alexander RA et al. (2012) VEGF-induced endothelial cell migration requires urokinase receptor (uPAR)-dependent integrin redistribution. Cardiovasc Res. PMID 22287577
- . PMID 28007913
- Herzog B et al. (2011) VEGF binding to NRP1 is essential for VEGF stimulation of endothelial cell migration, complex formation between NRP1 and VEGFR2, and signaling via FAK Tyr407 phosphorylation. Mol Biol Cell. PMID 21653826
- Taylor JM et al. (1999) Cytoskeletal changes induced by GRAF, the GTPase regulator associated with focal adhesion kinase, are mediated by Rho. J Cell Sci. PMID 9858476
- Yu Y et al. (1999) MAP kinases, phosphatidylinositol 3-kinase, and p70 S6 kinase mediate the mitogenic response of human endothelial cells to vascular endothelial growth factor. J Cell Physiol. PMID 10048588
- Usui T et al. (2002) Characterization of mac25/angiomodulin expression by high endothelial venule cells in lymphoid tissues and its identification as an inducible marker for activated endothelial cells. Int Immunol. PMID 12407018
- Ikuta T et al. (2000) Extracellular matrix tenascin-X in combination with vascular endothelial growth factor B enhances endothelial cell proliferation. Genes Cells. PMID 11122379
- Parenti A et al. (1998) Nitric oxide is an upstream signal of vascular endothelial growth factor-induced extracellular signal-regulated kinase1/2 activation in postcapillary endothelium. J Biol Chem. PMID 9461619
- Chrzanowska-Wodnicka M et al. (2008) Defective angiogenesis, endothelial migration, proliferation, and MAPK signaling in Rap1b-deficient mice. Blood. PMID 17993608
- Colladel R et al. (2016) MULTIMERIN2 binds VEGF-A primarily via the carbohydrate chains exerting an angiostatic function and impairing tumor growth. Oncotarget. PMID 26655500
- Holmqvist K et al. (2004) The adaptor protein shb binds to tyrosine 1175 in vascular endothelial growth factor (VEGF) receptor-2 and regulates VEGF-dependent cellular migration. J Biol Chem. PMID 15026417
- Mariappan MM et al. (2005) Phospholipase Cgamma-Erk Axis in vascular endothelial growth factor-induced eukaryotic initiation factor 4E phosphorylation and protein synthesis in renal epithelial cells. J Biol Chem. PMID 15919658
- Avraham HK et al. (2003) Vascular endothelial growth factor regulates focal adhesion assembly in human brain microvascular endothelial cells through activation of the focal adhesion kinase and related adhesion focal tyrosine kinase. J Biol Chem. PMID 12844492
- Wu RF et al. (2003) Vascular endothelial growth factor causes translocation of p47phox to membrane ruffles through WAVE1. J Biol Chem. PMID 12855698
- Su YT et al. (2013) Monoubiquitination of filamin B regulates vascular endothelial growth factor-mediated trafficking of histone deacetylase 7. Mol Cell Biol. PMID 23401860
- Jang GH et al. (2010) Differential functions of genes regulated by VEGF-NFATc1 signaling pathway in the migration of pulmonary valve endothelial cells. FEBS Lett. PMID 19914243
- Yamaoka-Tojo M et al. (2004) IQGAP1, a novel vascular endothelial growth factor receptor binding protein, is involved in reactive oxygen species--dependent endothelial migration and proliferation. Circ Res. PMID 15217908
- Stoletov KV et al. . PMID 11278553
- . PMID 28271280
- Bryan BA et al. . PMID 20400538
- Dougher M et al. (1999) Autophosphorylation of KDR in the kinase domain is required for maximal VEGF-stimulated kinase activity and receptor internalization. Oncogene. PMID 10102632
- Kim I et al. (2001) Vascular endothelial growth factor expression of intercellular adhesion molecule 1 (ICAM-1), vascular cell adhesion molecule 1 (VCAM-1), and E-selectin through nuclear factor-kappa B activation in endothelial cells. J Biol Chem. PMID 11108718
- . PMID 23805312
- Schweighofer B et al. (2009) The VEGF-induced transcriptional response comprises gene clusters at the crossroad of angiogenesis and inflammation. Thromb Haemost. PMID 19718476
- Gavard J et al. (2006) VEGF controls endothelial-cell permeability by promoting the beta-arrestin-dependent endocytosis of VE-cadherin. Nat Cell Biol. PMID 17060906
- Kobayashi M et al. . PMID 16456544
- Caliceti C et al. . PMID 24689035
- Yu J et al. (2004) p38 Mitogen-activated protein kinase regulation of endothelial cell migration depends on urokinase plasminogen activator expression. J Biol Chem. PMID 15371454
- Mirzapoiazova T et al. (2006) Diverse effects of vascular endothelial growth factor on human pulmonary endothelial barrier and migration. Am J Physiol Lung Cell Mol Physiol. PMID 16679383
- Gerber HP et al. (1998) Vascular endothelial growth factor regulates endothelial cell survival through the phosphatidylinositol 3'-kinase/Akt signal transduction pathway. Requirement for Flk-1/KDR activation. J Biol Chem. PMID 9804796
- . PMID 28418925
- Kroll J et al. (2009) Inhibition of Rho-dependent kinases ROCK I/II activates VEGF-driven retinal neovascularization and sprouting angiogenesis. Am J Physiol Heart Circ Physiol. PMID 19181962
- Wu G et al. (2006) Involvement of COX-2 in VEGF-induced angiogenesis via P38 and JNK pathways in vascular endothelial cells. Cardiovasc Res. PMID 16336951
- . PMID 28478454
- . PMID 29880492
- Takahashi T et al. (2001) A single autophosphorylation site on KDR/Flk-1 is essential for VEGF-A-dependent activation of PLC-gamma and DNA synthesis in vascular endothelial cells. EMBO J. PMID 11387210
- Wilhelm SM et al. (2004) BAY 43-9006 exhibits broad spectrum oral antitumor activity and targets the RAF/MEK/ERK pathway and receptor tyrosine kinases involved in tumor progression and angiogenesis. Cancer Res. PMID 15466206
- Zheng J et al. (1999) Activation of the mitogen-activated protein kinase cascade is necessary but not sufficient for basic fibroblast growth factor- and epidermal growth factor-stimulated expression of endothelial nitric oxide synthase in ovine fetoplacental artery endothelial cells. Endocrinology. PMID 10067868
- Dudley AC et al. . PMID 15918795
- Jiang BH et al. . PMID 18440854
- Qi JH et al. (2001) VEGF-induced activation of phosphoinositide 3-kinase is dependent on focal adhesion kinase. Exp Cell Res. PMID 11161716
- Abdelsaid MA et al. (2013) Thioredoxin-interacting protein expression is required for VEGF-mediated angiogenic signal in endothelial cells. Antioxid Redox Signal. PMID 23718729
- Soga N et al. (2001) Rho family GTPases regulate VEGF-stimulated endothelial cell motility. Exp Cell Res. PMID 11525641
- Inoki I et al. (2002) Connective tissue growth factor binds vascular endothelial growth factor (VEGF) and inhibits VEGF-induced angiogenesis. FASEB J. PMID 11744618
- Wang Y et al. (2011) Regulation of VEGF-induced endothelial cell migration by mitochondrial reactive oxygen species. Am J Physiol Cell Physiol. PMID 21653897
- Fearnley GW et al. (2015) VEGF-A isoform-specific regulation of calcium ion flux, transcriptional activation and endothelial cell migration. Biol Open. PMID 25910937
- Li SM et al. (2010) Rac1-dependent intracellular superoxide formation mediates vascular endothelial growth factor-induced placental angiogenesis in vitro. Endocrinology. PMID 20844008
- Lamalice L et al. (2004) Phosphorylation of tyrosine 1214 on VEGFR2 is required for VEGF-induced activation of Cdc42 upstream of SAPK2/p38. Oncogene. PMID 14724572
- Bernatchez PN et al. (2001) Regulation of VEGF-induced endothelial cell PAF synthesis: role of p42/44 MAPK, p38 MAPK and PI3K pathways. Br J Pharmacol. PMID 11704645
- Lim ST et al. (2008) Nuclear FAK promotes cell proliferation and survival through FERM-enhanced p53 degradation. Mol Cell. PMID 18206965
- Wong C et al. (2005) Protein kinase C-dependent protein kinase D activation modulates ERK signal pathway and endothelial cell proliferation by vascular endothelial growth factor. J Biol Chem. PMID 16006559
- Combs MD et al. (2009) VEGF and RANKL regulation of NFATc1 in heart valve development. Circ Res. PMID 19661463
- Bhattacharya R et al. (2009) Distinct role of PLCbeta3 in VEGF-mediated directional migration and vascular sprouting. J Cell Sci. PMID 19295129
- Stoletov KV et al. (2004) Nck and Crk mediate distinct VEGF-induced signaling pathways that serve overlapping functions in focal adhesion turnover and integrin activation. Exp Cell Res. PMID 15051508
- Zhou Y et al. . PMID 23401740
- Ha CH et al. (2008) A novel role of vascular endothelial cadherin in modulating c-Src activation and downstream signaling of vascular endothelial growth factor. J Biol Chem. PMID 18180305
- Laramée M et al. (2007) The scaffolding adapter Gab1 mediates vascular endothelial growth factor signaling and is required for endothelial cell migration and capillary formation. J Biol Chem. PMID 17178724
- Liao WX et al. (2010) Deciphering mechanisms controlling placental artery endothelial cell migration stimulated by vascular endothelial growth factor. Endocrinology. PMID 20463056
- Jopling HM et al. (2014) Endosome-to-Plasma Membrane Recycling of VEGFR2 Receptor Tyrosine Kinase Regulates Endothelial Function and Blood Vessel Formation. Cells. PMID 24785348
- Colavitti R et al. (2002) Reactive oxygen species as downstream mediators of angiogenic signaling by vascular endothelial growth factor receptor-2/KDR. J Biol Chem. PMID 11719508
- Ito N et al. (1998) Identification of vascular endothelial growth factor receptor-1 tyrosine phosphorylation sites and binding of SH2 domain-containing molecules. J Biol Chem. PMID 9722576
- Abu-Ghazaleh R et al. (2001) Src mediates stimulation by vascular endothelial growth factor of the phosphorylation of focal adhesion kinase at tyrosine 861, and migration and anti-apoptosis in endothelial cells. Biochem J. PMID 11696015
- . PMID 28424170
- Jho D et al. (2005) Angiopoietin-1 opposes VEGF-induced increase in endothelial permeability by inhibiting TRPC1-dependent Ca2 influx. Circ Res. PMID 15920022
- Bayraktutan U et al. (2000) Molecular characterization and localization of the NAD(P)H oxidase components gp91-phox and p22-phox in endothelial cells. Arterioscler Thromb Vasc Biol. PMID 10938010
- Koh W et al. . PMID 19435802
- . PMID 28289053
- Youn JY et al. (2009) An ezrin/calpain/PI3K/AMPK/eNOSs1179 signaling cascade mediating VEGF-dependent endothelial nitric oxide production. Circ Res. PMID 19038867
- Hartsough EJ et al. . PMID 24300896
- Julien LA et al. (2010) mTORC1-activated S6K1 phosphorylates Rictor on threonine 1135 and regulates mTORC2 signaling. Mol Cell Biol. PMID 19995915
- Koch S et al. . PMID 21711246
- Gengrinovitch S et al. (1999) Glypican-1 is a VEGF165 binding proteoglycan that acts as an extracellular chaperone for VEGF165. J Biol Chem. PMID 10196157
- Eriksson A et al. (2002) Placenta growth factor-1 antagonizes VEGF-induced angiogenesis and tumor growth by the formation of functionally inactive PlGF-1/VEGF heterodimers. Cancer Cell. PMID 12086892
- Stoletov KV et al. . PMID 12154000
- Abedi H et al. (1997) Vascular endothelial growth factor stimulates tyrosine phosphorylation and recruitment to new focal adhesions of focal adhesion kinase and paxillin in endothelial cells. J Biol Chem. PMID 9182576
- Meyer RD et al. . PMID 19050761
- . PMID 30086460
- Koutsioumpa M et al. (2015) Receptor protein tyrosine phosphatase beta/zeta is a functional binding partner for vascular endothelial growth factor. Mol Cancer. PMID 25644401
- Murakami T et al. (2012) Protein kinase cβ phosphorylates occludin regulating tight junction trafficking in vascular endothelial growth factor-induced permeability in vivo. Diabetes. PMID 22438576
- Raikwar NS et al. (2014) N-terminal cleavage and release of the ectodomain of Flt1 is mediated via ADAM10 and ADAM 17 and regulated by VEGFR2 and the Flt1 intracellular domain. PLoS One. PMID 25387128
- Moon DO et al. . PMID 18952368
- Carmona G et al. (2009) Role of the small GTPase Rap1 for integrin activity regulation in endothelial cells and angiogenesis. Blood. PMID 18805968
- Hao Q et al. (2012) Tyrosine phosphatase PTP-MEG2 negatively regulates vascular endothelial growth factor receptor signaling and function in endothelial cells. Am J Physiol Cell Physiol. PMID 22763125
- Dance M et al. (2006) The adaptor protein Gab1 couples the stimulation of vascular endothelial growth factor receptor-2 to the activation of phosphoinositide 3-kinase. J Biol Chem. PMID 16787925
- Ikeda S et al. . PMID 1569
- Primo L et al. (2007) Essential role of PDK1 in regulating endothelial cell migration. J Cell Biol. PMID 17371830
- Stahmann N et al. (2010) Activation of AMP-activated protein kinase by vascular endothelial growth factor mediates endothelial angiogenesis independently of nitric-oxide synthase. J Biol Chem. PMID 20129920
- Tran J et al. (1999) Marked induction of the IAP family antiapoptotic proteins survivin and XIAP by VEGF in vascular endothelial cells. Biochem Biophys Res Commun. PMID 10544009
- Dragoni S et al. (2011) Vascular endothelial growth factor stimulates endothelial colony forming cells proliferation and tubulogenesis by inducing oscillations in intracellular Ca2+ concentration. Stem Cells. PMID 21905169
- Gliki G et al. (2001) Vascular endothelial growth factor-induced prostacyclin production is mediated by a protein kinase C (PKC)-dependent activation of extracellular signal-regulated protein kinases 1 and 2 involving PKC-delta and by mobilization of intracellular Ca2+. Biochem J. PMID 11171046
- Le Boeuf F et al. (2004) Regulation of vascular endothelial growth factor receptor 2-mediated phosphorylation of focal adhesion kinase by heat shock protein 90 and Src kinase activities. J Biol Chem. PMID 15247219
- Labrecque L et al. . PMID 12529448
- Bodnar RJ et al. (2006) IP-10 blocks vascular endothelial growth factor-induced endothelial cell motility and tube formation via inhibition of calpain. Circ Res. PMID 16484616
- Sacco F et al. . PMID 19494114
- Oller J et al. (2015) C/EBPβ and Nuclear Factor of Activated T Cells Differentially Regulate Adamts-1 Induction by Stimuli Associated with Vascular Remodeling. Mol Cell Biol. PMID 26217013
- Benedito R et al. (2009) The notch ligands Dll4 and Jagged1 have opposing effects on angiogenesis. Cell. PMID 19524514
- Ziche M et al. (1997) Nitric oxide synthase lies downstream from vascular endothelial growth factor-induced but not basic fibroblast growth factor-induced angiogenesis. J Clin Invest. PMID 9169492
- . PMID 29222111
- Sasaki A et al. . PMID 12717443
- Shen K et al. (2012) c-Jun N-terminal kinase mediated VEGFR2 sustained phosphorylation is critical for VEGFA-induced angiogenesis in vitro and in vivo. Cell Biochem Biophys. PMID 22592917
- Salikhova A et al. (2008) Vascular endothelial growth factor and semaphorin induce neuropilin-1 endocytosis via separate pathways. Circ Res. PMID 18723443
- . PMID 28536097
- Narasimhan P et al. . PMID 19228841
- . PMID 29545238
- Garrett TA et al. (2007) VEGF-induced Rac1 activation in endothelial cells is regulated by the guanine nucleotide exchange factor Vav2. Exp Cell Res. PMID 17686471
- Yoshizuka N et al. (2012) A novel function of p38-regulated/activated kinase in endothelial cell migration and tumor angiogenesis. Mol Cell Biol. PMID 22124154
- . PMID 21192934
- Del Valle-Pérez B et al. (2010) Filamin B plays a key role in vascular endothelial growth factor-induced endothelial cell motility through its interaction with Rac-1 and Vav-2. J Biol Chem. PMID 20110358
- Marchand C et al. (2006) Role of MSK1 in the signaling pathway leading to VEGF-mediated PAF synthesis in endothelial cells. J Cell Biochem. PMID 16479592
- Cunningham SA et al. (1995) Interaction of the Flt-1 tyrosine kinase receptor with the p85 subunit of phosphatidylinositol 3-kinase. Mapping of a novel site involved in binding. J Biol Chem. PMID 7657594
- . PMID 11513746
- Andrikopoulos P et al. (2011) Ca2+ influx through reverse mode Na+/Ca2+ exchange is critical for vascular endothelial growth factor-mediated extracellular signal-regulated kinase (ERK) 1/2 activation and angiogenic functions of human endothelial cells. J Biol Chem. PMID 21873429